7,8-dihydroneopterin triphosphate biosynthesis in Bordetella parapertussis (strain 12822 / ATCC BAA-587 / NCTC 13253)

Class: Cofactor biosynthesis

Sub-pathway: 7,8-dihydroneopterin triphosphate from GTP
Step 1 of 1: GTP cyclohydrolase FolE2, gene folE2 (BPP2465), UniProt Q7W7P9, EC 3.5.4.16
  GTP + H2O = 7,8-dihydroneopterin 3'-triphosphate + formate + H(+) [RHEA:17473]
  Evidence for the pathway: by sequence model
